phthalimide
Cavia porcellus, Comparative Toxicogenomics Database, MeSH C037431

Interactions in context:
- phthalimide analog binds to and results in decreased activity of CYSLTR1 protein (PMID 12031336)
